Reaction: NADH + H+ + p-Nitrophenol <-> NAD+ + Reduced 4-nitrophenol (SABIO-RK)

Bacillus subtilis: FMN reductase [NAD(P)H] (EC 1.5.1.39), nfrA2 (P94424). Source: Structure and function of YcnD from Bacillus subtilis, a flavin-containing oxidoreductase (PMID 16229462).
  NADH + H+ + p-Nitrophenol => Reduced 4-nitrophenol + NAD+; rate law Michaelis-Menten; recombinant; pH 8, 25 °C; Km(p-Nitrophenol) 2e-07 M, kcat/Km(p-Nitrophenol) 3.5e-06 M s^-1, Vmax 1.167e-07 mol/s